Tunicamycin
Drosophila melanogaster, Comparative Toxicogenomics Database, MeSH D014415

Tunicamycin results in increased expression of mRNA:
- aay, Acp1, Acp26Aa, Acp53Ea, agt, alphaCOP, Arf4, AsnRS, AspRS, AttA, beta'COP, bgcn, c11.1, CaBP1, cactin, Cad96Ca, Calr, CBARP, chrb, Cht4, Cth, Cyp28a5, Cyp313a1, Cyp4e1, Cyp4p1, Cyp6a23, Cyp6d4, Cyp9b1, Cyp9b2, Decay, Dgp-1, Eaat1, eIF2Balpha, eIF2beta, ena, Ero1L, FeCH, Fer1HCH, Fer2LCH, Fst, fzy, Galphaq, Gart, GatA, GstD1, GstD2, GstD4, GstD5, GstE1, Hsp22, InR, KAT2B, ko, Kr-h2, Ldh, Lk6, LysS, mal, Manf, mbf1, Mdr50, Mlh1, Mocs1, mod, msb1l, Nmda1, Nmdmc, NTPase, Nxt1, Ocho, O-fut2, Or92a, Pi3K21B, Pi3K92E, Polr1B, POSH, Prx6c, Rab18, Rac2, ref(2)P, Rev1, rhea, rho, Rhp, Roc1a, scyl, Slh, SREBP, Srp54, Thor, Toll-7, trbl, TrpRS, Tsp29Fa, Tsp29Fb, Tsp42Ed, Uba1, up, Uro, wdn, Xpc, Zw10 (PMID 15458575)

Tunicamycin results in decreased expression of mRNA:
- Adgf-A, Ag5r2, AkhR, Alp4, alpha-Est2, alphaTry, Amy-d, Ance, AP-2mu, betaTry, botv, Btk, Chd3, Cka, crn, Myc, epsilonTry, etaTry, fln, Flo2, gammaTry, GstD8, hgo, Hml, Hsp23, imd, iotaTry, Jon25Bi, Jon99Ci, Jon99Ciii, Lcp65Ag2, Lectin-galC1, Lsp1beta, LysX, Mal-A1, Mal-A3, Mgat1, Mipp1, mRpL16, MtnB, Myo61F, nrv2, NtR, odd, Ork1, OS9, PGRP-SC1b, smp-30, Strn-Mlck, thetaTry, Try29F, Tsp42Ec, vkg, wrapper, XRCC1, yip7 (PMID 15458575)
